Pathway figure: Moving nitrogen to the centre of plant defence against pathogens
Paper: Moving nitrogen to the centre of plant defence against pathogens. Luis A. J. Mur, et al. Ann Bot. 2017 Mar;119(5):703-709. PMC5378193, F1

Caption: Effect of vs. on plant resistance to pathogen infection. Growth on nutrition leads to increased levels of NO, SA, PR gene expression, induction of the polyamine pathway, a decrease in apoplastic sugars and amino acids, and an overall increase in plant resistance in a concentration-dependent manner. Growth on nutrition leads to increased levels of apoplastic sugars and amino acids, reduced levels of SA and PR gene expression, induction of GABA biosynthesis and reduced plant defence response.
